MNXR192748: UDP-alpha-D-xylose:[EGF-like domain protein]-3-O-[alpha-D-xylosyl-(1->3)-beta-D-glucosyl]-L-serine 3-alpha-D-xylosyltransferase (configuration-retaining)

Reaction: UDP (MNXM1102130) + G10913 (MNXM520173) = G03532 (MNXM13349) + UDP-D-xylose (MNXM733447)
Not balanced or not checked.
Compounds:
- UDP (MNXM1102130; keggG:G10619)
- G10913 (MNXM520173; keggG:G10913)
- G03532 (MNXM13349; keggG:G03532)
- UDP-D-xylose (MNXM733447; keggG:G10613)
EC numbers: 2.4.2.62 (xylosyl alpha-1,3-xylosyltransferase)

The same reaction in each source database:
- KEGG R12637 (UDP-alpha-D-xylose:[EGF-like domain protein]-3-O-[alpha-D-xylosyl-(1->3)-beta-D-glucosyl]-L-serine 3-alpha-D-xylosyltransferase (configuration-retaining)): UDP-D-xylose + G03532 <=> UDP + G10913
